Chloriridovirus flap endonuclease 1-A
KEGG ortholog K27486

Functional classification
- KEGG Orthology (KO) > Not Included in Pathway or Brite > Unclassified: genetic information processing > Viral proteins
